Pathway: L-tryptophan biosynthesis
Organism: Sinorhizobium fredii (strain NBRC 101917 / NGR234)

Class: Amino-acid biosynthesis

Sub-pathway: L-tryptophan from chorismate
Step 2 of 5: Anthranilate phosphoribosyltransferase, gene trpD (NGR_c14600), UniProt C3MCF3, EC 2.4.2.18
  N-(5-phospho-beta-D-ribosyl)anthranilate + diphosphate = 5-phospho-alpha-D-ribose 1-diphosphate + anthranilate [RHEA:11768]
  Cofactors: Mg(2+)
  Function: Catalyzes the transfer of the phosphoribosyl group of 5-phosphorylribose-1-pyrophosphate (PRPP) to anthranilate to yield N-(5'-phosphoribosyl)-anthranilate (PRA).
  Evidence for the pathway: by sequence model
Step 3 of 5: N-(5'-phosphoribosyl)anthranilate isomerase, gene trpF (NGR_c33770), UniProt C3MB98, EC 5.3.1.24
  N-(5-phospho-beta-D-ribosyl)anthranilate = 1-(2-carboxyphenylamino)-1-deoxy-D-ribulose 5-phosphate [RHEA:21540]
  Evidence for the pathway: by sequence model
Step 4 of 5: Indole-3-glycerol phosphate synthase, gene trpC (NGR_c14590), UniProt C3MCF2, EC 4.1.1.48
  1-(2-carboxyphenylamino)-1-deoxy-D-ribulose 5-phosphate + H(+) = (1S,2R)-1-C-(indol-3-yl)glycerol 3-phosphate + CO2 + H2O [RHEA:23476]
  Evidence for the pathway: by sequence model
Step 5 of 5: Tryptophan synthase alpha chain, gene trpA (NGR_c33790), UniProt C3MBA0, EC 4.2.1.20
  (1S,2R)-1-C-(indol-3-yl)glycerol 3-phosphate + L-serine = D-glyceraldehyde 3-phosphate + L-tryptophan + H2O [RHEA:10532]
  Evidence for the pathway: by sequence model
Step 5 of 5: Tryptophan synthase beta chain, gene trpB (NGR_c33780), UniProt C3MB99, EC 4.2.1.20
  (1S,2R)-1-C-(indol-3-yl)glycerol 3-phosphate + L-serine = D-glyceraldehyde 3-phosphate + L-tryptophan + H2O [RHEA:10532]
  Cofactors: pyridoxal 5'-phosphate
  Evidence for the pathway: by sequence model
